One subsystem of Canto-Encalada2022-FBA of simultaneous degradation of ammonia and pollutants (BioModels BIOMD0000001061), a genome-scale metabolic model of Nitrosomonas europaea: 10 reactions and 8 genes.
The model assigns no subsystems; reactions are grouped by the KEGG pathway of their KEGG reaction, so a group may be only a fragment of its pathway.

reaction | equation | compartment | EC | gene rule | PMID
Aspartate 1-decarboxylase | L-Aspartate + H+ → Beta-Alanine + CO2 | cytosol | 4.1.1.11, 4.1.1.15 | - | -
Pantothenate synthase | Beta-Alanine + ATP + (R)-Pantoate → AMP + H+ + (R)-Pantothenate + Diphosphate | cytosol | 6.3.2.1 | ALW85_RS00415 | -
Pantothenate kinase | ATP + (R)-Pantothenate → D-4'-Phosphopantothenate + ADP + H+ | cytosol | 2.7.1.33 | ALW85_RS12830 | -
Phosphopantothenate-cysteine ligase | D-4'-Phosphopantothenate + CTP + L-Cysteine → N-((R)-4-Phosphopantothenoyl)-L-cysteine + CMP + H+ + Diphosphate | cytosol | 6.3.2.5 | ALW85_RS07655 | -
Phosphopantothenoylcysteine decarboxylase | N-((R)-4-Phosphopantothenoyl)-L-cysteine + H+ → CO2 + Pantetheine 4'-phosphate | cytosol | 4.1.1.36 | ALW85_RS07655 | -
Pantetheine-phosphate adenylyltransferase | ATP + H+ + Pantetheine 4'-phosphate → Dephospho-CoA + Diphosphate | cytosol | 2.7.7.3 | ALW85_RS05055 | -
Dephospho-CoA kinase | ATP + Dephospho-CoA → ADP + CoA + H+ | cytosol | 2.7.1.24 | ALW85_RS03145 | -
Valine transaminase | 2-Oxoglutarate + L-Valine ⇌ 3-Methyl-2-oxobutanoate + L-Glutamate | cytosol | 2.6.1.42, 2.6.1.6 | ALW85_RS09855 | -
3-methyl-2-oxobutanoate hydroxymethyltransferase | 3-Methyl-2-oxobutanoate + H2O + 5,10-Methylenetetrahydrofolate → 2-Dehydropantoate + 5,6,7,8-Tetrahydrofolate | cytosol | 2.1.2.11 | ALW85_RS00410 | -
2-dehydropantoate 2-reductase | 2-Dehydropantoate + H+ + NADPH → NADP+ + (R)-Pantoate | cytosol | 1.1.1.169 | ALW85_RS06890 | -

Subsystem: Pantothenate and CoA biosynthesis